Kinetic measurements of one enzymatic reaction
Thermotoga maritima: Acting on carbohydrates and derivatives (EC 5.1.3), iolO (Q9WYP7). Source: TM0416, a Hyperthermophilic Promiscuous Nonphosphorylated Sugar Isomerase, Catalyzes Various C5 and C6 Epimerization Reactions (PMID 28258150).
  forward direction; cofactor Mn2+
  reverse direction; cofactor Mn2+

Reaction: D-Psicose <-> D-Fructose (SABIO-RK)